Organism: Homo sapiens

Complexes listed under this subunit:
1. [this subunit] x4 [PDB; PDB:2jif]

Subunit: ACADSB